One subsystem of iEC1368_DH5a, a genome-scale metabolic model of Escherichia coli DH5[alpha]: 8 reactions and 10 genes.
The model file names no subsystems; reactions are grouped by the subsystem or pathway that their identifiers have in BiGG, VMH, KEGG or MetaCyc, so a group may be only a fragment of its pathway.

1. Isocitrate lyase, EC 4.1.3.1
   Isocitrate → Glyoxylate + Succinate  (cytosol)
   Genes: AceA [locus_1028]

2. Malate synthase, EC 2.3.3.9
   Acetyl-CoA + Glyoxylate + H2O → CoA + H+ + L-Malate  (cytosol)
   Genes: AceB [locus_1027] or GlcB [locus_2239]

3. Malic enzyme (NAD), EC 1.1.1.38, 1.1.1.39
   L-Malate + NAD+ → CO2 + NADH + Pyruvate  (cytosol)
   Genes: MaeA [locus_3921]

4. Malic enzyme (NADP), EC 1.1.1.40
   L-Malate + NADP+ → CO2 + NADPH + Pyruvate  (cytosol)
   Genes: MaeB [locus_1373]

5. Inorganic diphosphatase, EC 3.6.1.1
   H2O + Diphosphate → H+ + 2 Phosphate  (cytosol)
   Genes: SurE [locus_431] or Ppa [locus_3413] or Ppx [locus_1332]

6. Inorganic triphosphatase, EC 3.6.1.25
   H2O + Inorganic triphosphate → H+ + Phosphate + Diphosphate  (cytosol)
   Genes: Ppx [locus_1332] or SurE [locus_431]

7. Phosphoenolpyruvate carboxylase, EC 4.1.1.31
   CO2 + H2O + Phosphoenolpyruvate → H+ + Oxaloacetate + Phosphate  (cytosol)
   Genes: Ppc [locus_2904]

8. Phosphoenolpyruvate carboxykinase, EC 4.1.1.49
   ATP + Oxaloacetate → ADP + CO2 + Phosphoenolpyruvate  (cytosol)
   Genes: Pck [locus_2636]

Subsystem: Anaplerotic Reactions